Chlordecone
Homo sapiens, Comparative Toxicogenomics Database, MeSH D007631

Chlordecone results in decreased activity of protein:
- ABCB1, ABCC2, ABCG2 (PMID 24464585)
- DIO1, DIO2, DIO3 (PMID 30561685)
- CYP19A1 (PMID 17599374)

Chlordecone binds to protein:
- ALB (PMID 6174734)
- AR (PMID 15253041)
- ESR1 (PMID 11162928)
- ESR2 (PMID 12224631)
- PGR (PMID 14579009)

Chlordecone results in decreased expression of protein:
- B3GALT5, POU5F1 (PMID 22906706)
- CDH1, CTNNB1 (PMID 11695219)

Chlordecone results in increased expression of mRNA:
- GREB1, PGR, TFF1 (PMID 35307500)
- CCN5 (PMID 23384675)

Chlordecone results in increased expression of protein:
- CYP2B6, CYP3A4 (PMID 15548381)
- ESR1 (PMID 33837044)

Chlordecone results in increased activity of protein mutant form:
- ESR1 (PMID 17141713)

Chlordecone results in increased activity of protein:
- NR1I2 (PMID 15548381)

Interactions in context:
- ACYP2 gene SNP affects the susceptibility to Chlordecone (PMID 25622337)
- AKR1C4 protein results in increased reduction of Chlordecone (PMID 11158055, 2427522)
- Chlordecone inhibits the reaction [[6-fluorotestosterone co-treated with Norgestrel] binds to and results in increased activity of AR protein] (PMID 33049310)
- Chlordecone inhibits the reaction [Dihydrotestosterone binds to and results in increased activity of AR protein] (PMID 10696776)
- Chlordecone inhibits the reaction [Stanozolol binds to and results in increased activity of AR protein] (PMID 29162470)
- ARHGEF3 gene SNP affects the susceptibility to Chlordecone (PMID 25622337)
- ATXN7L1 gene SNP affects the susceptibility to Chlordecone (PMID 25622337)
- CALN1 gene SNP affects the susceptibility to Chlordecone (PMID 25622337)
- ESR1 protein inhibits the reaction [Chlordecone results in increased expression of CCN5 mRNA] (PMID 23384675)
- Chlordecone inhibits the reaction [CDH1 protein binds to JUP protein] (PMID 11695219)
- CDH4 gene SNP affects the susceptibility to Chlordecone (PMID 25622337)
- bisphenol A promotes the reaction [Chlordecone results in decreased activity of CYP19A1 protein] (PMID 17599374)
- bis(tri-n-butyltin)oxide promotes the reaction [Chlordecone results in decreased activity of CYP19A1 protein] (PMID 17599374)
- Chlordecone promotes the reaction [bis(tri-n-butyltin)oxide results in decreased activity of CYP19A1 protein] (PMID 17599374)
- Chlordecone promotes the reaction [nonylphenol results in decreased activity of CYP19A1 protein] (PMID 17599374)
- [Dichlorodiphenyl Dichloroethylene co-treated with Chlordecone] results in increased activity of CYP19A1 protein (PMID 17599374)
- nonylphenol promotes the reaction [Chlordecone results in decreased activity of CYP19A1 protein] (PMID 17599374)
- Chlordecone binds to and results in increased activity of ESR1 protein (PMID 10774817, 15026083, 16626760)
- Chlordecone inhibits the reaction [ESR1 protein binds to ETS1 promoter] (PMID 33837044)
- Chlordecone inhibits the reaction [ESR1 protein binds to KMT2E promoter] (PMID 33837044)
- Chlordecone inhibits the reaction [ESR1 protein binds to RAD18 promoter] (PMID 33837044)
- Chlordecone inhibits the reaction [ESR1 protein binds to STAT2 promoter] (PMID 33837044)
- Chlordecone inhibits the reaction [Estradiol binds to ESR1 protein] (PMID 14579009, 15253041, 9751507)
- Chlordecone binds to and results in decreased activity of ESR2 protein (PMID 16626760, 33049310)
- Chlordecone inhibits the reaction [Estradiol binds to ESR2 protein] (PMID 9751507)
- FMN2 gene SNP affects the susceptibility to Chlordecone (PMID 25622337)
- FOXP2 gene SNP affects the susceptibility to Chlordecone (PMID 25622337)
- Chlordecone binds to and results in increased activity of GPER1 protein (PMID 17088055)
- IFI35 gene SNP affects the susceptibility to Chlordecone (PMID 25622337)
- Chlordecone inhibits the reaction [IYD protein results in increased metabolism of Monoiodotyrosine] (PMID 33352258)
- MACROD2 gene SNP affects the susceptibility to Chlordecone (PMID 25622337)
- MARCHF1 gene SNP affects the susceptibility to Chlordecone (PMID 25622337)
- NKAIN3 gene SNP affects the susceptibility to Chlordecone (PMID 25622337)
- Chlordecone binds to and results in increased activity of NR1I2 protein (PMID 16054614, 33049310)
- OLFML2A gene SNP affects the susceptibility to Chlordecone (PMID 25622337)
- Chlordecone inhibits the reaction [Progesterone binds to PGR protein] (PMID 14579009)
- RIMKLB gene SNP affects the susceptibility to Chlordecone (PMID 25622337)
- RPH3AL gene SNP affects the susceptibility to Chlordecone (PMID 25622337)
- SLC15A5 gene SNP affects the susceptibility to Chlordecone (PMID 25622337)
- SPON1 gene SNP affects the susceptibility to Chlordecone (PMID 25622337)
- STARD13 gene SNP affects the susceptibility to Chlordecone (PMID 25622337)
- Chlordecone binds to and results in increased activity of THRB protein (PMID 33049310)
- TROAP gene SNP affects the susceptibility to Chlordecone (PMID 25622337)
- VAT1L gene SNP affects the susceptibility to Chlordecone (PMID 25622337)

Effects on cell and tissue processes:
- [Chlordecone co-treated with bisphenol A] results in decreased cell population proliferation, in HEK293 Cells (PMID 17599374)
- [Chlordecone co-treated with nonylphenol] results in decreased cell population proliferation, in HEK293 Cells (PMID 17599374)
- Chlordecone results in decreased cell population proliferation, in HEK293 Cells (PMID 17599374)
- Chlordecone results in decreased histone H3-K4 trimethylation, in Umbilical Cord, Blood Cells (PMID 33837044)
- Chlordecone results in decreased histone H3-K9 trimethylation, in Umbilical Cord, Blood Cells (PMID 33837044)
- Chlordecone results in increased positive regulation of mitotic cell cycle, in MCF-7 Cells (PMID 35307500)
- Chlordecone affects regulation of telomere maintenance via telomere lengthening, in Umbilical Cord, Blood Cells, Telomere (PMID 33837044)
